Modelling the Hypothalamic Control of Growth Hormone Secretion (CellML model, repository ModelEngineering/ExplorerSB)

Publication: PMID 16280026

This particular CellML model describes the full (pituitary + hypothalamic) model of the published article. The units have been checked and are consistent, and the model runs in OpenCell and COR to replicate the published results (as shown in figure 12 of the paper).
Abstract: Here, we construct a mathematical model of the hypothalamic systems that control the secretion of growth hormone (GH). The work extends a recent model of the pituitary GH system, adding representations of the hypothalamic GH-releasing hormone (GHRH) and somatostatin neurones, each modelled as a single synchronised unit. An unpatterned stochastic input drives the GHRH neurones generating pulses of GHRH release that trigger GH pulses. Delayed feedback from GH results in increased somatostatin release, which inhibits both GH secretion and GHRH release, producing an overall pattern of 3-h pulses of GH secretion that is very similar to the secretory profile observed in male rats. Rather than directly stimulating somatostatin release, GH feedback triggers a priming effect, increasing releasable stores of somatostatin. Varying this priming effect to reduce the effect of GH can reproduce the less pulsatile form of GH release observed in the female rat. The model behaviour is tested by comparison with experimental observations with a range of different experimental protocols involving GHRH injections and somatostatin and GH infusion.
The complete original paper reference is cited below:
Modelling the hypothalamic control of growth hormone secretion, D. J. MacGregor and G. Leng, 2005, Journal of Neuroendocrinology, volume 17, 788-803. PubMed ID: 16280026

Component r
  values: r = 0 nanomolar, k6 = 5 first order rate constant, n1 = 4, theta_1 = 1 nanomolar, n3 = 5, theta_3 = 30
  d(r)/dtime = ract * hr * Ir - k6 * r + Ir2
  ract = 1 - s^n1 / (s^n1 + theta_1^n1)
  hr = 1 - h_delta1^n3 / (h_delta1^n3 + (j1 * theta_3)^n3)
  Ir = {0 if time >= 0 and time <= 90; 10 if time >= 91 and time <= 92; 0 if time >= 93 and time <= 113; 10 if time >= 114 and time <= 115; 0 if time >= 116 and time <= 136; 10 if time >= 137 and time <= 138; 0 if time >= 139 and time <= 159; 10 if time >= 160 and time <= 161; 0 if time >= 162 and time <= 252; 10 if time >= 253 and time <= 254; 0 if time >= 255 and time <= 275; 10 if time >= 276 and time <= 277; 0 if time >= 278 and time <= 298; 10 if time >= 299 and time <= 300; 0 if time >= 301 and time <= 321; 10 if time >= 322 and time <= 323; otherwise 0}
  Ir2 = {0 if time >= 0 and time <= 5; 1000 if time >= 6 and time <= 7; 0 if time >= 8 and time <= 12; 1000 if time >= 13 and time <= 14; 0 if time >= 15 and time <= 21; 1000 if time >= 22 and time <= 23; 0 if time >= 24 and time <= 204; 1000 if time >= 205 and time <= 206; 0 if time >= 207 and time <= 217; 1000 if time >= 218 and time <= 219; 0 if time >= 220 and time <= 227; 1000 if time >= 228 and time <= 229; 0 if time >= 230 and time <= 310; 1000 if time >= 311 and time <= 312; 0 if time >= 313 and time <= 321; 1000 if time >= 322 and time <= 323; otherwise 0}
Component s
  values: s = 0 nanomolar, Is2 = 50 flux
  d(s)/dtime = Is * g - k7 * s + Is2
Component se
  values: se = 0 nanomolar, Ise = 10 flux
  d(se)/dtime = Ise - k7 * se
Component f
  values: f = 0.3, k1 = 0.1 second order rate constant, k2 = 0.002 first order rate constant, k3 = 0.018 first order rate constant, sb = 0.029, delta_b = 0.3
  d(f)/dtime = -k1 * (r + c) * f + (k2 + k3 * phi_b_s) * (1 - f)
  phi_b_s = 1 / (1 + exp((-(log10(1 * (s + se)) - sb)) / delta_b))
Component h
  values: h = 0 nanomolar, k4 = 0.5 first order rate constant, k5 = 71 first order rate constant, sr = -0.56, delta_r = 0.2
  d(h)/dtime = j1 * ((k4 + k5 * (1 - phi_r_s)) * (r + c) * f - k8 * h)
  phi_r_s = 1 / (1 + exp((-(log10(1 * (s + se)) - sr)) / delta_r))
Component g
  values: g = 2, g1 = 1 first order rate constant, gmax = 5, g2 = 0.008 per nanomolar, n2 = 2, theta_2 = 30
  d(g)/dtime = g1 * hact * (gmax - g) / gmax - g2 * Is * g
  hact = h_delta^n2 / (h_delta^n2 + (j1 * theta_2)^n2)
Component hh
  values: hh = 0 nanomolar, Ih = 50 flux
  d(hh)/dtime = j1 * (Ih - k8 * hh)
Component model_parameters
  values: j1 = 10, k7 = 5 first order rate constant, k8 = 0.07 first order rate constant, c = 0.01 nanomolar, delta = 60 per nanomolar, delta1 = 15 per nanomolar
  h_delta = (h + hh) * delta
  h_delta1 = (h + hh) * delta1
  Is = {10 if time > 0 and time <= 90; 0 if time > 90 and time <= 180; 10 if time > 180 and time <= 270; 0 if time > 270 and time <= 360; otherwise 0}